Reaction: L-asparagine + glycine = Gly asn L + H2O
Not balanced or not checked.

The same reaction in each source database:
- BiGG: L-Asparagine + Glycine = H2O H2O + Gly asn L C6H11N3O4
- ModelSEED: H2O + gly-asn-L = Glycine + L-Asparagine

Names: Aminopeptidase; methionyl aminopeptidase; MEAMP1(gly-asn); aminopeptidase; gly-asn-L aminopeptidase

Source identifiers: BiGG AMPEP1, ModelSEED rxn12645
MetaNetX MNXR137145
